MNXR131955: reaction in the MetaNetX namespace

Reaction: N-Carbamoyl-D-hydroxyphenylglycine = 5-(p-hydroxyphenyl)hydantoin + H2O
Mass and charge balanced.
Compounds:
- N-Carbamoyl-D-hydroxyphenylglycine (MNXM168525; sabiorkM:28704), C9H10N2O4, charge 0, SMILES N=C(O)N(C1=CC=CC=C1)C(O)C(=O)O
- 5-(p-hydroxyphenyl)hydantoin (MNXM37977; metacycM:CPD0-2055), C9H8N2O3, charge 0, SMILES O=C1NC(=O)C(C2=CC=C(O)C=C2)N1
- H2O (WATER; mnx:WATER), H2O, charge 0, SMILES [H]O[H]
EC numbers: 3.5.2

The same reaction in each source database:
- SABIO-RK 13334: H2O + Hydroxyphenylhydantoin = N-Carbamoyl-D-hydroxyphenylglycine
